Expression Microarray Meta-Analysis Identifies Genes Associated with Ras/MAPK and Related Pathways in Progression of Muscle-Invasive Bladder Transition Cell Carcinoma
Expression Microarray Meta-Analysis Identifies Genes Associated with Ras/MAPK and Related Pathways in Progression of Muscle-Invasive Bladder Transition Cell Carcinoma. Jonathan A. Ewald, et al. PLoS One. 2013;8(2):e55414. PMC3562183, F2

The stimulatory and inhibitory interactions of gene products differentially expressed in T1–T4 versus Ta tumors were mapped based on KEGG pathway maps. Node color denotes relative expression: Yellow = Increased expression in muscle-invasive tumors; Blue = Decreased expression in muscle-invasive tumors. Green and red arrows represent stimulatory and inhibitory interactions, respectively. The names of genes with supported associations with muscle-invasive tumors are highlighted in bold italics.

Candidate Homo sapiens genes, from OCR of the figure and alias matching: SKP2, CDK2, AKT3, VAV3, PIAS3, NCK1, MPI, RHOA, GRB2, VEGFC, FYN, BRAF, RASA1, DAPK1, NF1, CBLB, JAK1, FAS, CAV2
